Organisms with evidence: Mycobacterium tuberculosis H37Rv
Source: MetaCyc
The source copy stores no step order; order and directions below are inferred from shared metabolites.

Reaction steps:
1. ethionamide + NADPH + oxygen + H+ => ethionamide S-oxide + NADP+ + H2O (EC 1.14.13.-)
   enzyme: ethionamide monooxygenase MymA [Mycobacterium tuberculosis], encoded by mymA (Rv3083); located in cytosol, cell wall (sensu Actinobacteria)
   enzyme: ethionamide monooxygenase MymA [Mycobacterium tuberculosis], encoded by ethA (Rv3854c); located in inner membrane (sensu Actinobacteria), cytosol, cell wall (sensu Actinobacteria)
   enzyme: ethionamide monooxygenase MymA [Mycobacterium tuberculosis], encoded by ethA2 (O53622)
2. ethionamide S-oxide + NADPH + oxygen + H+ => (2-ethylpyridin-4-yl)(imino)methanesulfinate + NADP+ + H2O (EC 1.14.13.-)
   enzyme: ethionamide monooxygenase MymA [Mycobacterium tuberculosis], encoded by mymA (Rv3083); located in cytosol, cell wall (sensu Actinobacteria)
   enzyme: ethionamide monooxygenase MymA [Mycobacterium tuberculosis], encoded by ethA (Rv3854c); located in inner membrane (sensu Actinobacteria), cytosol, cell wall (sensu Actinobacteria)
   enzyme: ethionamide monooxygenase MymA [Mycobacterium tuberculosis], encoded by ethA2 (O53622)
3. (2-ethylpyridin-4-yl)(imino)methanesulfinate + NADPH + oxygen + H+ => 2-ethyl-4-amidopyridine + sulfur dioxide + NADP+ + H2O (EC 1.14.13.-)
   enzyme: ethionamide monooxygenase MymA [Mycobacterium tuberculosis], encoded by mymA (Rv3083); located in cytosol, cell wall (sensu Actinobacteria)
   enzyme: ethionamide monooxygenase MymA [Mycobacterium tuberculosis], encoded by ethA (Rv3854c); located in inner membrane (sensu Actinobacteria), cytosol, cell wall (sensu Actinobacteria)
   enzyme: ethionamide monooxygenase MymA [Mycobacterium tuberculosis], encoded by ethA2 (O53622)
4. 2-ethyl-4-amidopyridine + NAD+ => ETH-NAD-imine adduct + H2O (spontaneous)
5. ETH-NAD-imine adduct + H2O + H+ => ETH-NAD adduct + ammonium (spontaneous)

Genes (3): mymA, ethA, ethA2

Pathway name: ethionamide activation

Identifier: PWY-7895
Pathway class: Metabolite Activation
Expected taxonomic range: Corynebacterineae
